Pyruvate Dehydrogenase as a Therapeutic Target for Nonalcoholic Fatty Liver Disease
Pyruvate Dehydrogenase as a Therapeutic Target for Nonalcoholic Fatty Liver Disease. Christina T. Saed, et al. ACS Pharmacol Transl Sci. 2021 Apr 9;4(2):582-588. PMC8033600, F1

Hepatic glucose metabolism. Upon glucose transporter 2 (GLUT2) mediated entry into the hepatocyte, glucokinase phosphorylates glucose into glucose-6-phosphate, which subsequently undergoes 3 major metabolic fates. This includes (1) storage as glycogen via glycogenesis, (2) the pentose phosphate pathway (PPP) to generate important cofactors (NADPH) to support DNL and the production of reduced glutathione, and (3) to generate small amounts of energy (ATP) via aerobic glycolysis, which results in the formation of pyruvate as an end-product. This pyruvate may be transported into the mitochondria via the mitochondrial pyruvate carrier, following which the majority is carboxylated into oxaloacetate via PC, whereas a much smaller fraction is decarboxylated into acetyl CoA via PDH.
